One subsystem of iAM_Pb448, a genome-scale metabolic model of Plasmodium berghei: 1 reaction and 1 gene.
The model file names no subsystems; reactions are grouped by the subsystem or pathway that their identifiers have in BiGG, VMH, KEGG or MetaCyc, so a group may be only a fragment of its pathway.

1. Tryptophan transaminase, EC 2.6.1.27
   2-Oxoglutarate + L-Tryptophan ⇌ L-Glutamate + Indolepyruvate  (cytosol)
   Genes: PBANKA_030230

Subsystem: Tryptophan metabolism